Enzyme: Transferred to 1.14.19.69
EC 1.14.21.7
Class: Oxidoreductases > Acting on paired donors, with incorporation or reduction of molecular oxygen > With NADH or NADPH as one donor, and the other dehydrogenated

Reactions in KEGG
2 Flaviolin + 2 Reduced ferredoxin + 2 H+ + Oxygen <=> 3,3'-Biflaviolin + 2 Oxidized ferredoxin + 2 H2O (R08912)
2 Flaviolin + 2 Reduced ferredoxin + 2 H+ + Oxygen <=> 3,8'-Biflaviolin + 2 Oxidized ferredoxin + 2 H2O (R08913)

Comment
Transferred entry: biflaviolin synthase. Now EC 1.14.19.69, biflaviolin synthase

History
EC 1.14.21.7 created 2008, deleted 2018
